CMP-3-deoxy-D-manno-octulosonate biosynthesis in Brucella suis biovar 1 (strain 1330)

Class: Nucleotide-sugar biosynthesis

Sub-pathway: CMP-3-deoxy-D-manno-octulosonate from 3-deoxy-D-manno-octulosonate and CTP
Step 1 of 1: 3-deoxy-manno-octulosonate cytidylyltransferase, gene kdsB (BR0038), UniProt Q8G3B2, EC 2.7.7.38
  3-deoxy-alpha-D-manno-oct-2-ulosonate + CTP = CMP-3-deoxy-beta-D-manno-octulosonate + diphosphate [RHEA:23448]
  Location: Cytoplasm
  Evidence for the pathway: by sequence model
